Organism: Arabidopsis thaliana
Source: PlantGSEA

Genes (12):
RR1, RR12, RR21, RR23, RR18, RR19, RR2, RR20, ARR11, RR13, RR10, RR14

Set: RESPONSE_REGULATOR_RESPONSE_REGULATOR:_B-_TYPE
Response Regulator ,Response Regulator: B- Type
Collection: other
